Organism: Streptomyces coelicolor (strain ATCC BAA-471 / A3(2) / M145)

Sub-pathway: 2-oxobutanoate from pyruvate
Step 1 of 3: (R)-citramalate synthase, gene cimA (SCO5529), UniProt O86511, EC 2.3.3.21
  pyruvate + acetyl-CoA + H2O = (3R)-citramalate + CoA + H(+) [RHEA:19045]
  Function: Catalyzes the condensation of pyruvate and acetyl-coenzyme A to form (R)-citramalate.
  Evidence for the pathway: by similarity

Sub-pathway: L-isoleucine from 2-oxobutanoate
Step 2 of 4: Ketol-acid reductoisomerase (NADP(+)) 1, gene ilvC1 (SCO5514), UniProt Q9Z565, EC 1.1.1.86
  (2R)-2,3-dihydroxy-3-methylbutanoate + NADP(+) = (2S)-2-acetolactate + NADPH + H(+) [RHEA:22068]
  (2R,3R)-2,3-dihydroxy-3-methylpentanoate + NADP(+) = (S)-2-ethyl-2-hydroxy-3-oxobutanoate + NADPH + H(+) [RHEA:13493]
  Cofactors: Mg(2+)
  Function: Involved in the biosynthesis of branched-chain amino acids (BCAA). Catalyzes an alkyl-migration followed by a ketol-acid reduction of (S)-2-acetolactate (S2AL) to yield (R)-2,3-dihydroxy-isovalerate. In the isomerase reaction, S2AL is rearranged via a Mg-dependent methyl migration to produce 3-hydroxy-3-methyl-2-ketobutyrate (HMKB). In the reductase reaction, this 2-ketoacid undergoes a metal-dependent reduction by NADPH to yield (R)-2,3-dihydroxy-isovalerate.
  Evidence for the pathway: by sequence model
Step 2 of 4: Ketol-acid reductoisomerase (NADP(+)) 2, gene ilvC2 (SCO7154), UniProt Q9FBT8, EC 1.1.1.86
  (2R)-2,3-dihydroxy-3-methylbutanoate + NADP(+) = (2S)-2-acetolactate + NADPH + H(+) [RHEA:22068]
  (2R,3R)-2,3-dihydroxy-3-methylpentanoate + NADP(+) = (S)-2-ethyl-2-hydroxy-3-oxobutanoate + NADPH + H(+) [RHEA:13493]
  Cofactors: Mg(2+)
  Function: Involved in the biosynthesis of branched-chain amino acids (BCAA). Catalyzes an alkyl-migration followed by a ketol-acid reduction of (S)-2-acetolactate (S2AL) to yield (R)-2,3-dihydroxy-isovalerate. In the isomerase reaction, S2AL is rearranged via a Mg-dependent methyl migration to produce 3-hydroxy-3-methyl-2-ketobutyrate (HMKB). In the reductase reaction, this 2-ketoacid undergoes a metal-dependent reduction by NADPH to yield (R)-2,3-dihydroxy-isovalerate.
  Evidence for the pathway: by sequence model
Step 3 of 4: Dihydroxy-acid dehydratase, gene ilvD (SCO3345), UniProt O69198, EC 4.2.1.9
  (2R)-2,3-dihydroxy-3-methylbutanoate => 3-methyl-2-oxobutanoate + H2O [RHEA:24809]
  (2R,3R)-2,3-dihydroxy-3-methylpentanoate => (S)-3-methyl-2-oxopentanoate + H2O [RHEA:27694]
  Cofactors: [2Fe-2S] cluster, Mg(2+)
  Evidence for the pathway: by sequence model
Step 4 of 4: Probable branched-chain-amino-acid aminotransferase, gene ilvE (SCO5523), UniProt O86505, EC 2.6.1.42
  L-leucine + 2-oxoglutarate = 4-methyl-2-oxopentanoate + L-glutamate [RHEA:18321]
  L-isoleucine + 2-oxoglutarate = (S)-3-methyl-2-oxopentanoate + L-glutamate [RHEA:24801]
  L-valine + 2-oxoglutarate = 3-methyl-2-oxobutanoate + L-glutamate [RHEA:24813]
  Cofactors: pyridoxal 5'-phosphate
  Function: Acts on leucine, isoleucine and valine.

Pathway: L-isoleucine biosynthesis (amino-acid biosynthesis) in Streptomyces coelicolor (strain ATCC BAA-471 / A3(2) / M145).
